Kinetic measurements of one enzymatic reaction
Bacillus subtilis: Acyltransferases (EC 2.3.1), acsA (P39062), acuA (P39065). Source: Biochemical and mutational analyses of AcuA, the acetyltransferase enzyme that controls the activity of the acetyl coenzyme a synthetase (AcsA) in Bacillus subtilis (PMID 18487328).
  forward direction; rate law Michaelis-Menten; recombinant; pH 7.5, 37 °C; kcat/Km(Peptidyl-L-lysyl-peptide) 1.5e+04 M^-1 s^-1, Km(Peptidyl-L-lysyl-peptide) 0.02 ± 0.002 M, concentration(Acetyl-CoA) 0.0001 M, kcat 0.3 s^-1, Vmax 0.015 ± 0.0003333 M s^-1 g^-1, concentration(Peptidyl-L-lysyl-peptide) 5e-06 to 0.0002 M
  forward direction; rate law Michaelis-Menten; recombinant; pH 7.5, 37 °C; kcat 0.3 s^-1, kcat/Km(Acetyl-CoA) 1.4e+04 M^-1 s^-1, Vmax 0.01333 ± 0.0005 M s^-1 g^-1, Km(Acetyl-CoA) 0.022 ± 0.002 M, concentration(Acetyl-CoA) 5e-06 to 0.0002 M, concentration(Peptidyl-L-lysyl-peptide) 0.0001 M
  forward direction
Bacillus subtilis: Acyltransferases (EC 2.3.1), acuA (P39065), acsA (P39062). Source: Biochemical and mutational analyses of AcuA, the acetyltransferase enzyme that controls the activity of the acetyl coenzyme a synthetase (AcsA) in Bacillus subtilis (PMID 18487328).
  forward direction

Reaction: Acetyl-CoA + Peptidyl-L-lysyl-peptide <-> Coenzyme A + Peptidyl-(acetyl-L-lysyl)-peptide (SABIO-RK)